MNXR103468: RE0689

Reaction: spermidine (MNXM124) + O2 (MNXM735438) + H2O (WATER) = N-(3-aminopropyl)-4-aminobutanal (MNXM5830) + NH4(+) (MNXM729302) + H2O2 (MNXM732620)
Mass and charge balanced.

The same reaction in each source database:
- BiGG RE0689C (RE0689): Hydrogen peroxide + Ammonium + Spermidine monoaldehyde 2 = H2O H2O + O2 O2 + Spermidine
- BiGG RE0689E (RE0689): Hydrogen peroxide + Ammonium + Spermidine monoaldehyde 2 = H2O H2O + O2 O2 + Spermidine
- BiGG RE0689X (RE0689): Hydrogen peroxide + Ammonium + Spermidine monoaldehyde 2 = H2O H2O + O2 O2 + Spermidine
- VMH RE0689C: Water + O2 + Spermidine => Hydrogen peroxide + Ammonium + spermidine monoaldehyde 2
- VMH RE0689E: Water + O2 + Spermidine => Ammonium + Hydrogen peroxide + spermidine monoaldehyde 2
- VMH RE0689X: O2 + Water + Spermidine => Hydrogen peroxide + Ammonium + spermidine monoaldehyde 2
